AKAP signaling complexes: pointing towards the next generation of therapeutic targets?
AKAP signaling complexes: pointing towards the next generation of therapeutic targets?. Jessica L. Esseltine, et al. Trends Pharmacol Sci. ;34(12):10.1016/j.tips.2013.10.005. PMC3879114, F3

Multiple hypertrophic signals work through Gq-coupled GPCRs to activate PLC, resulting in the formation of diacylglycerol (DAG) and inositol 1,4,5 trisphosphate (IP3). The release of intracellular calcium stores act in concert with these lipid signal to activate PKC. In response to ET-1 stimulation, mAKAP anchors PLCε to the nuclear envelope where it hydrolyzes P1-4P from the golgi, producing DAG to activate the lipid responsive enzyme protein kinase D. Activated PKD mediates gene transcription of hypertrophic genes. Peptide-mediated mislocalization of PLCε from the anchoring protein disrupts this signaling pathway to attenuate Gq-mediated hypertrophy [-]. Cardiac hypertrophy is also mediated by the AKAP-Lbc signaling platform, which scaffolds the p38 signal transduction cascade, resulting in mTOR activation [, ].

Automatic matches of the figure's words to Homo sapiens gene names (unchecked): HDAC4, HDAC6, HDAC1, HDAC3, AIMP2, GNAQ, GNA11, GNA14, GNA15, PLCL1, PLCE1, PRRT2, PRKCA, PRKCB, PRKCD, PRKCE, PRKCG, PRKCH, PRKCI, PRKCQ, PRKCZ, PRKD3, AKAP13, PRKAR1A, PRKAR1B, PRKAR2A, PRKAR2B, PRKACA, PRKACB, PRKACG, HDAC9, HDAC2, HDAC8, HDAC5, HDAC7, HDAC10, SIRT1, SIRT2, SIRT3, SIRT4, SIRT5, SIRT6, SIRT7, HDAC11, PRKD1, MAP3K20, MAP2K3, CRK, MAPK14, MAPK1, GRAP2, AHSA1, POLDIP2, MAPK11, MAPK12, MAPK13, ITPR1, ITPR3, AKAP6, PLCB1, PLCB2, PLCB3, PLCB4
